N-methylprotoporphyrin IX
organism not stated, Comparative Toxicogenomics Database, MeSH C028842

N-methylprotoporphyrin IX results in decreased activity of protein:
- FECH (PMID 22859313)
